One subsystem of iAM_Pb448, a genome-scale metabolic model of Plasmodium berghei: 1 reaction and 1 gene.
The model file names no subsystems; reactions are grouped by the subsystem or pathway that their identifiers have in BiGG, VMH, KEGG or MetaCyc, so a group may be only a fragment of its pathway.

- FMN + H2O → Phosphate + Riboflavin in the cytosol. Acid phosphatase (FMN) (EC 3.1.3.102, 3.1.3.2), encoded by PBANKA_101440.

Subsystem: Riboflavin metabolism